Alpha-galactosidase A (GLA, UniProt P06280)

Organism: Homo sapiens
EC: 3.2.1.22

Reactions catalysed:
Galabiosylceramide (d18:1/22:0) + D-Galactose <= Galabiosylceramide (d18:1/22:0)
Galactosylceramide (d18:1/18:0)  + D-Galactose <= Galabiosylceramide (d18:1/18:0)
D-Galactose + Sorbitol <=> Melibiitol
D-Galactose + D-Mannose <=> Epimelibiose
D-Galactose + myo-Inositol <=> Galactinol
D-Galactose + Glycerol <=> Galactosylglycerol
Stachyose => Raffinose + D-Galactose
Raffinose => Sucrose + D-Galactose
Manninotriose => Melibiose + D-Galactose
Melibiose => 2 D-Galactose